Pathway figure: TGFB/SMAD signaling pathway
Paper: Molecular aspects of development and regulation of endometriosis. Yana B Aznaurova, et al. Reprod Biol Endocrinol. 2014;12:50-50. PMC4067518, Figure 8
Automatic matches of the figure's words to Homo sapiens gene names (unchecked): SMAD3, TGFB3, TGFB2, SMAD4, PPBP, SLTM, SMAD9, SMAD6, SMAD1, TGFB1, SMAD7, SMAD5, SMAD2

Caption: TGF-β/SMAD signaling pathway. The SMAD proteins are the only family of transcription factors known to propagate TGF-β signals. Lerdelimumab (a recombinant human IgG4 targeting TGF- β2) and Metelimumab (a human monoclonal IgG4 against TGF- β1) can inhibit TGF-β signaling.
